Regulated entity: MAP1LC3C
Type: protein
Organism: Homo sapiens
Identifier: Q9BXW4
Protein name: Microtubule-associated protein 1 light chain 3 gamma

Curated causal relations that act on it:
- ATG7 (Ubiquitin-like modifier-activating enzyme ATG7) up-regulates the activity of MAP1LC3C by binding.
  Evidence (PMID 22170151; Mus musculus): Lc3-i is activated by the same atg7 involved in atg12 conjugation, transferred to atg3, a second e2-like enzyme, and finally conjugated to pe
- TP53INP1 (Tumor protein p53-inducible nuclear protein 1) up-regulates MAP1LC3C by binding.
  Evidence (PMID 22421968; Homo sapiens): These data indicate that cell death observed after tp53inp1-lc3 interaction depends on both autophagy and caspase activity. We conclude that tp53inp1 could act as a tumor suppressor by inducing cell death by caspase-dependent autophagy.
- ATG4B (Cysteine protease ATG4B) up-regulates the activity of MAP1LC3C by cleavage.
  Evidence (PMID 15187094; Homo sapiens, HEK-293 cell, HeLa cell): Human atg4 homologues cleave the carboxyl termini of the three human atg8 homologues, microtubule-associated protein light chain 3 (lc3), gabarap, and gate-16.